EC 2.1.1.269: dimethylsulfoniopropionate demethylase (BRENDA)
Reaction: S,S-dimethyl-beta-propiothetin + tetrahydrofolate = 3-(methylthio)propanoate + 5-methyltetrahydrofolate
Class: Transferases > Transferring one-carbon groups > Methyltransferases
Synonyms: dimethylsufoniopropionate-dependent demethylase A, dimethylsulfoniopropionate demethylase, dimethylsulfoniopropionate methyltransferase, dimethylsulfoniopropionate-dependent demethylase, dimethylsulfoniumpropionate:tetrahydrofolate S-methyltransferase, DmdA, DMSP demethylase, DMSP methyltransferase, DMSP:THF demethylase
MetaCyc pathways: dimethylsulfoniopropanoate degradation III (demethylation)

Protein:
- uncultured bacterium, uncultured bacterium WN, Litoreibacter sp., Loktanella sp., Octadecabacter sp., Roseobacter sp., Ruegeria sp., Sulfitobacter sp. [Jansen 1998, Zeng 2019]
- from Monterey Bay, Canada, gene dmdA; Roseobacter sp., Roseobacter sp. HTCC 2255, Ruegeria pomeroyi [Varaljay 2015]
- gene dmdA; Candidatus Pelagibacter ubique, Candidatus Pelagibacter ubique HTCC7211, Candidatus Puniceispirillum marinum, Candidatus Puniceispirillum marinum IMCC1322, Roseobacter sp. [Cui 2015]
- in phytoplankton bloom in Gulf of Mexico seawater, gene dmdA, OM60 group, genetic cluster OM60-like identification from 578 dmdA sequences; Rhodobacterales, Sphingomonadales [Howard 2011]
- in phytoplankton bloom in Gulf of Mexico seawater, gene dmdA, clade A, genetic cluster identification from 578 dmdA sequences; Rhodospirillales, Roseobacter sp. [Howard 2011]
- in phytoplankton bloom in Gulf of Mexico seawater, gene dmdA, genetic cluster identification from 578 dmdA sequences; Flavobacteriaceae [Howard 2011]
- pelagibacteraceae, in phytoplankton bloom in Gulf of Mexico seawater, gene dmdA, SAR11 group, clade B, genetic cluster identification from 578 dmdA sequences; Candidatus Puniceispirillum marinum [Howard 2011]
- pelagibacteraceae, in phytoplankton bloom in Gulf of Mexico seawater, gene dmdA, SAR11 group, clade C, genetic cluster identification from 578 dmdA sequences; Candidatus Pelagibacter ubique HTCC7211 [Howard 2011]
- pelagibacteraceae, in phytoplankton bloom in Gulf of Mexico seawater, gene dmdA, SAR11 group, clade C, genetic cluster identification from 578 dmdA sequences; pelagibacteraceae, strains HTCC1002 and HTCC1062, in phytoplankton bloom in Gulf of Mexico seawater, gene dmdA, SAR11 group, clade D, genetic cluster identification from 578 dmdA sequences; Candidatus Pelagibacter ubique [Howard 2011]
- pelagibacteraceae, strains HTCC1002 and HTCC1062, in phytoplankton bloom in Gulf of Mexico seawater, gene dmdA, OM60 group, clade E, genetic cluster identification from 578 dmdA sequences; unidentified marine bacterioplankton, unidentified marine bacterioplankton HTCC2080 [Howard 2011]
- dmdA (Q4FP21); Candidatus Pelagibacter ubique, Candidatus Pelagibacter ubique HTCC1062 [Howard 2006, Schuller 2012, Reisch 2018]
- dmdA (Q4FP21) (HTCC1062); Candidatus Pelagibacter ubique, Candidatus Pelagibacter ubique HTCC1062 [Reisch 2008]
- dmdA (Q4FP21) (gene dmda or SAR11_0246); Candidatus Pelagibacter ubique [Schuller 2012]
- dmdA (Q5LS57); Ruegeria pomeroyi DSS-3, Ruegeria pomeroyi, Ruegeria pomeroyi ATCC 700808, Ruegeria pomeroyi DSM 15171 [Howard 2006, Reisch 2018]
- dmdA (Q5LS57) (dmdA (Q5LS57): DSS-3); Ruegeria pomeroyi [Reisch 2008]

Reaction and mechanism:
- S,S-dimethyl-beta-propiothetin + tetrahydrofolate = 3-(methylsulfanyl)propanoate + 5-methyltetrahydrofolate (DmdA catalyzes a redox-neutral methyl transfer reaction to produce 5-methyltetrahydrofolate, mechanism, overview); Candidatus Pelagibacter ubique [Schuller 2012]
- S,S-dimethyl-beta-propiothetin + tetrahydrofolate = 3-(methylsulfanyl)propanoate + 5-methyltetrahydrofolate (concerted mechanism in which methyl transfer is coupled to proton transfer); Candidatus Pelagibacter ubique [Schuller 2012]

Natural substrates and products:
- marine bacterioplankton regulate sulfur flux by converting the precursor dimethylsulfoniopropionate either to dimethylsulfide or to sulfur compounds that are not climatically active; Ruegeria pomeroyi DSS-3, Candidatus Pelagibacter ubique [Howard 2006]
- 2-(dimethylsulfonio)propanoate + tetrahydrofolate -> 2-(methylsulfanyl)propanoate + 5-methyltetrahydrofolate; Candidatus Pelagibacter ubique [Schuller 2012]
- S,S-dimethyl-beta-propiothetin + tetrahydrofolate -> 3-(methylsulfanyl)propanoate + 5-methyltetrahydrofolate; Roseobacter sp., Sulfitobacter sp., Litoreibacter sp., Loktanella sp., Octadecabacter sp., Ruegeria sp., Candidatus Pelagibacter ubique, Ruegeria pomeroyi, Candidatus Pelagibacter ubique HTCC1062, Ruegeria pomeroyi DSM 15171, Ruegeria pomeroyi ATCC 700808 [Zeng 2019, Reisch 2018]

Substrates and products:
- assay metod, overview. The substrate THF and product 5-methyl-THF are labile under aerobic conditions, oxidation of THF is irreversible and results in the release of 4-aminobenzoyl glutamate, essentially breaking the molecule in half. Half-life of THF in solution at pH 7.0 is about 40 min. DTT can stabilize THF in solution; Candidatus Pelagibacter ubique, Ruegeria pomeroyi, Candidatus Pelagibacter ubique HTCC1062, Ruegeria pomeroyi DSM 15171, Ruegeria pomeroyi ATCC 700808 [Reisch 2018]
- no detectable demethylase activity with glycine betaine, dimethyl glycine, methylmercaptopropionate, methionine, or dimethylsulfonioacetate. Less than 1% activity is found with dimethylsulfoniobutanoate and dimethylsulfoniopentanoate; Candidatus Pelagibacter ubique, Ruegeria pomeroyi, Candidatus Pelagibacter ubique HTCC1062 [Reisch 2008]
- no substrate: betaine. Reaction does not require ATP or reductive activation by titanium(III)-nitrilotriacetic acid; uncultured bacterium, uncultured bacterium WN [Jansen 1998]
- strict substrate specificity for dimethylsulfoniopropionate. No detectable demethylase activity with glycine betaine, dimethyl glycine, methylmercaptopropionate, methionine, or dimethylsulfonioacetate and less than 1% activity with dimethylsulfoniobutanoate and dimethylsulfoniopentanoate; Ruegeria pomeroyi [Reisch 2008]
- strict substrate specificity for dimethylsulfoniopropionate. No detectable demethylase activity with glycine betaine,dimethyl glycine, methylmercaptopropionate, methionine, or dimethylsulfonioacetate and less than 1% activity with dimethylsulfoniobutanoate and dimethylsulfoniopentanoate; Candidatus Pelagibacter ubique, Candidatus Pelagibacter ubique HTCC1062 [Reisch 2008]
- 2-(dimethylsulfonio)propanoate + tetrahydrofolate -> 2-(methylsulfanyl)propanoate + 5-methyltetrahydrofolate; Ruegeria pomeroyi DSS-3, Candidatus Pelagibacter ubique [Howard 2006]
- 2-(dimethylsulfonio)propanoate + tetrahydrofolate -> 2-(methylsulfanyl)propanoate + 5-methyltetrahydrofolate (DmdA catalyzes a redox-neutral methyl transfer reaction to produce 5-methyltetrahydrofolate); Candidatus Pelagibacter ubique [Schuller 2012]
- 2-(dimethylsulfonio)propanoate + tetrahydrofolate -> 2-(methylsulfanyl)propanoate + 5-methyltetrahydrofolate (enzyme exhibits strict substrate specificity for 2-(dimethylsulfonio)propanoate); Candidatus Pelagibacter ubique, Ruegeria pomeroyi, Candidatus Pelagibacter ubique HTCC1062 [Reisch 2008]
- 2-(dimethylsulfonio)propanoate + tetrahydrofolate <=> 2-(methylthio)propanoate + 5-methyltetrahydrofolate; Candidatus Pelagibacter ubique, Candidatus Pelagibacter ubique HTCC1062 [Reisch 2008]
- 3-(S,S-dimethylsulfonio)propanoate + tetrahydrofolate -> 3-(methylthio)propanoate + 5-methyltetrahydrofolate; Candidatus Pelagibacter ubique, Ruegeria pomeroyi, Candidatus Pelagibacter ubique HTCC1062, uncultured bacterium, uncultured bacterium WN [Reisch 2008, Jansen 1998]

Cofactors:
- tetrahydrofolate; Ruegeria pomeroyi DSS-3, Candidatus Pelagibacter ubique, Roseobacter sp., Sulfitobacter sp., Litoreibacter sp., Loktanella sp., Octadecabacter sp., Ruegeria sp. [Howard 2006, Zeng 2019]
- tetrahydrofolate ((DMSP) demethylase is a tetrahydrofolate-dependent enzyme); Candidatus Pelagibacter ubique, Ruegeria pomeroyi [Reisch 2018]
- tetrahydrofolate (binding site structure, overview); Candidatus Pelagibacter ubique [Schuller 2012]
- tetrahydrofolate (methyl acceptor in the anaerobic demethylation of dimethylsulfoniopropionate to methylthiopropionate); uncultured bacterium [Jansen 1998]

Metals and ions:
- salt solutions do not significantly stimulate activity nor are they required for enzyme stability during storage; Candidatus Pelagibacter ubique, Ruegeria pomeroyi [Reisch 2018]

Inhibitors (-):
- not inhibitory: 400 mM of (NH4)2SO4, K2HPO4, MgSO4, Na-acetate, NaCl, and KCl; Candidatus Pelagibacter ubique, Ruegeria pomeroyi [Reisch 2008]
- 3-(methylthio)propanoate; Candidatus Pelagibacter ubique [Reisch 2008]
- dimethylsulfoniobutanoate (substrate analog, weak inhibitor); Candidatus Pelagibacter ubique [Reisch 2008]
- dimethylsulfoniopentanoate (substrate analog, weak inhibitor); Candidatus Pelagibacter ubique [Reisch 2008]
- methylmercaptopropionate (product inhibition); Candidatus Pelagibacter ubique [Reisch 2008]
- MgCl2 (100 mM, 20% inhibition); Candidatus Pelagibacter ubique, Ruegeria pomeroyi [Reisch 2008]
- O2 (preincubation of the extract under air decreases the activity, 35% loss in 3 h); uncultured bacterium [Jansen 1998]
- Propyl iodide (0.5 mM, complete inhibition. In the light, the inhibition is far less strong); uncultured bacterium [Jansen 1998]

Ki:
- 2.1 mM for 3-(methylthio)propanoate (pH 7.5, temperature not specified in the publication); Candidatus Pelagibacter ubique [Reisch 2008]
- 2.1 mM for methylmercaptopropionate (noncompetitive inhibition, product inhibition); Candidatus Pelagibacter ubique [Reisch 2008]

KM:
- 0.21 mM for tetrahydrofolate (pH 7.5, temperature not specified in the publication); Ruegeria pomeroyi [Reisch 2008]
- 0.29 mM for tetrahydrofolate (pH 7.5, temperature not specified in the publication); Candidatus Pelagibacter ubique [Reisch 2008]
- 13.2 mM for 2-(dimethylsulfonio)propanoate; Candidatus Pelagibacter ubique [Reisch 2008]
- 13.2 mM for 3-(S,S-dimethylsulfonio)propanoate (pH 7.5, temperature not specified in the publication); Candidatus Pelagibacter ubique [Reisch 2008]
- 13.2 mM for S,S-dimethyl-beta-propiothetin (pH 7.5, 30°C, cell extract); Candidatus Pelagibacter ubique [Reisch 2018]
- 5.4 mM for 3-(S,S-dimethylsulfonio)propanoate (pH 7.5, temperature not specified in the publication); Ruegeria pomeroyi [Reisch 2008]
- 5.4 mM for dimethylsulfoniopropionate; Ruegeria pomeroyi [Reisch 2008]
- 5.4 mM for S,S-dimethyl-beta-propiothetin (pH 7.5, 30°C, cell extract); Ruegeria pomeroyi [Reisch 2018]
- 8.6 mM for dimethylsulfoniopropionate (in cell extracts, similar to that of purified recombinant DmdA); Ruegeria pomeroyi [Reisch 2008]

kcat:
- 2.4 s-1 for 3-(S,S-dimethylsulfonio)propanoate (pH 7.5, temperature not specified in the publication); Ruegeria pomeroyi [Reisch 2008]
- 2.4 s-1 for dimethylsulfoniopropionate; Ruegeria pomeroyi [Reisch 2008]
- 8.1 s-1 for 2-(dimethylsulfonio)propanoate; Candidatus Pelagibacter ubique [Reisch 2008]
- 8.1 s-1 for 3-(S,S-dimethylsulfonio)propanoate (pH 7.5, temperature not specified in the publication); Candidatus Pelagibacter ubique [Reisch 2008]

kcat/KM:
- 0.45 mM-1 s-1 for 3-(S,S-dimethylsulfonio)propanoate (pH 7.5, temperature not specified in the publication); Ruegeria pomeroyi [Reisch 2008]
- 0.618 mM-1 s-1 for 3-(S,S-dimethylsulfonio)propanoate (pH 7.5, temperature not specified in the publication); Candidatus Pelagibacter ubique [Reisch 2008]

Function:
- positive correlation of katG expression with gene dmdA but not gene dddP during the period when regulation expression is uncoupled; Ruegeria pomeroyi [Varaljay 2015]
- evolution (DmdA belongs to a diverse family of enzymes, the overall fold of the DmdA is not similar to other enzymes that typically utilize the reduced form of tetrahydrofolate and in fact is a triple domain structure similar to what has been observed for the glycine cleavage T protein or sarcosine oxidase. All other THF binding fold enzymes produce 5,10-methylene-tetrahydrofolate. The relative positioning of Y206 in DmdA is different in comparison to the other THF dependent enzymes); Candidatus Pelagibacter ubique [Schuller 2012]
- evolution (analysis of diversity of genes encoding DMSP demethylase (dmdA) and DMSP lyases (dddD, dddL, and dddP) in bacteria in the surface seawater of Ardley Cove and Great Wall Cove in Antarctic Maxwell Bay using DMSP degradation gene clone library analysis, overview. Both bacterial dmdA and dddP genes found in the two coves are completely confined to the Roseobacter clade, which indicated that this clade plays a significant role in DMSP catabolism in the coastal seawaters of Maxwell Bay. Diversity and distribution of dmdA genes within the Roseobacter clade, including the genera Litoreibacter, Loktanella, Octadecabacter, Roseobacter, Ruegeria, and Sulfitobacter, phylogenetic tree, overview); Roseobacter sp., Litoreibacter sp. [Zeng 2019]
- evolution (analysis of diversity of genes encoding DMSP demethylase (dmdA) and DMSP lyases (dddD, dddL, and dddP) in bacteria in the surface seawater of Ardley Cove and Great Wall Cove in Antarctic Maxwell Bay using DMSP degradation gene clone library analysis, overview. Both bacterial dmdA and dddP genes found in the two coves are completely confined to the Roseobacter clade, which indicated that this clade plays a significant role in DMSP catabolism in the coastal seawaters of Maxwell Bay. Diversity and distribution of dmdA genes within theRoseobacter clade, including the genera Litoreibacter, Loktanella, Octadecabacter, Roseobacter, Ruegeria, and Sulfitobacter, phylogenetic tree, overview); Sulfitobacter sp., Loktanella sp., Octadecabacter sp., Ruegeria sp. [Zeng 2019]
- evolution (detection of taxon-specific gene expression in Roseobacter sp. HTCC2255 and in situ regulation of the first gene in each DMSP pathway, gene dddP and gene dmdA, that corresponds with shifts in the taxonomy of the phytoplankton community); Roseobacter sp. [Varaljay 2015]
- evolution (phylogenetic analysis, multidimensional analysis based on the abundances of dimethylsulfoniopropionate degradation genes and environmental factors reveal that the distribution pattern of these genes is influenced by chlorophyll a concentrations and temperatures. dddP genes, dmdA subclade C/2 genes, and dmdA subclade D genes exhibit significant correlations with the marine Roseobacter clade, SAR11 subgroup Ib, and SAR11 subgroup Ia, respectively. SAR11 subgroups Ia and Ib, which possess dmdA genes, are suggested to be the main potential dimethylsulfoniopropionate consumers); Roseobacter sp., Candidatus Pelagibacter ubique, Candidatus Puniceispirillum marinum [Cui 2015]
- evolution (though DmdA is homologous to the glycine cleavage T-protein and shares structural similarity, the mechanism of carbon transfer is more similar to S-adenosyl-methionine (SAM)-dependent methyl-transfer enzymes. DmdA catalyzes the transfer of a methyl group to form 5-methyl-THF, which is analogous to SAM-dependent reactions. The gene dmdA is abundant in marine waters); Candidatus Pelagibacter ubique, Ruegeria pomeroyi [Reisch 2018]
- metabolism (both bipolar and endemic bacterial DMSP degradation genes exist in polar marine environments); Roseobacter sp., Sulfitobacter sp., Litoreibacter sp., Loktanella sp., Octadecabacter sp., Ruegeria sp. [Zeng 2019]
- metabolism (the bacterial switch is a proposed regulatory point in the global sulfur cycle that routes dimethylsulfoniopropionate to two fundamentally different fates in seawater through genes encoding either the cleavage or demethylation pathway, and affects the flux of volatile sulfur from ocean surface waters to the atmosphere); Roseobacter sp., Ruegeria pomeroyi [Varaljay 2015]
- metabolism (the enzyme catalyzes the first step of the dimethylsulfoniopropionate, DMSP, cleavage pathway. DMSP is a ubiquitous phytoplankton metabolite that is degraded by marine microorganisms by at least two major pathways); Roseobacter sp., Candidatus Pelagibacter ubique, Rhodobacterales, Flavobacteriaceae, Candidatus Puniceispirillum marinum, Sphingomonadales, Rhodospirillales, unidentified marine bacterioplankton [Howard 2011]
- physiological function (DMSP demethylase is responsible for the dimethylsulfoniopropionate assimilation); Roseobacter sp., Candidatus Pelagibacter ubique, Candidatus Puniceispirillum marinum [Cui 2015]
- physiological function (Roseobacter plays a significant role in DMSP catabolism in the coastal seawaters of Maxwell Bay); Roseobacter sp., Sulfitobacter sp., Litoreibacter sp., Loktanella sp., Octadecabacter sp., Ruegeria sp. [Zeng 2019]
- physiological function (dimethylsulfoniopropionate (DMSP) demethylase is a tetrahydrofolate-dependent enzyme that initiates the DMSP demethylation pathway in marine bacteria. This enzyme is important for understanding of organic sulfur flux from the oceans because it directs the sulfur from DMSP away from dimethylsulfide); Candidatus Pelagibacter ubique, Ruegeria pomeroyi [Reisch 2018]

Expression:
- up-regulated (dimethylsulfoniopropionate (DMSP) induces gene dmdA transcription); Candidatus Pelagibacter ubique, Ruegeria pomeroyi [Reisch 2018]

Source tissue:
- cell culture; Candidatus Pelagibacter ubique, Ruegeria pomeroyi [Reisch 2018]

Subunits:
- structure of apoenzyme DmdA and domain architecture, overview; Candidatus Pelagibacter ubique [Schuller 2012]
- dimer (2 * 38500, SDS-PAGE); Candidatus Pelagibacter ubique, Ruegeria pomeroyi [Reisch 2008]
- dimer (under nondenaturing conditions, MW is 68000 Da, suggesting that the enzyme is likely to be a dimer); Candidatus Pelagibacter ubique [Reisch 2008]

Molecular weight:
- 38500 Da (2 * 38500, SDS-PAGE); Candidatus Pelagibacter ubique, Ruegeria pomeroyi [Reisch 2008]
- 38500 Da (SDS-PAGE); Candidatus Pelagibacter ubique [Reisch 2008]
- 68000 Da (PAGE); Candidatus Pelagibacter ubique, Ruegeria pomeroyi [Reisch 2008]

pH optimum:
- 7-8 (enzyme is more active in HEPES buffer than in MOPS or Tris-HCl buffer at the same pH); Candidatus Pelagibacter ubique [Reisch 2008]
- 7-8 (enzyme is more active in HEPES than in MOPS buffer, but the activities in HEPES and Tris-HCl buffers are the same); Ruegeria pomeroyi [Reisch 2008]
- 7-8 (maximum activity is observed at pH 7.0 to 8.0); Candidatus Pelagibacter ubique, Ruegeria pomeroyi [Reisch 2008]
- 7.2 (assay at); uncultured bacterium [Jansen 1998]
- 7.5 (assay at); Candidatus Pelagibacter ubique, Ruegeria pomeroyi [Reisch 2018]

pH range:
- 6-8.8 (maximum activity is observed at pH 7.0 to 8.0, about 50% activity at pH 6.0 and 8.8); Ruegeria pomeroyi [Reisch 2008]
- 6-8.8 (more than 50% of maximum activity within); Ruegeria pomeroyi [Reisch 2008]
- 6.5-8.3 (maximum activity is observed at pH 7.0 to 8.0, about 50% activity at pH 6.5 and 8.3); Candidatus Pelagibacter ubique [Reisch 2008]
- 6.5-8.3 (more than 50% of maximum activity within); Candidatus Pelagibacter ubique [Reisch 2008]

Temperature optimum:
- 28 °C (assay at); uncultured bacterium [Jansen 1998]
- 30 °C (assay at); Candidatus Pelagibacter ubique, Ruegeria pomeroyi [Reisch 2018]

Stability:
- salt solutions do not significantly stimulate activity nor are they required for enzyme stability during storage; Candidatus Pelagibacter ubique, Ruegeria pomeroyi [Reisch 2018]

Storage:
- -20°C, enzyme in cell-free extract, in presence of EDTA and 20% glycerol, several weeks without significant loss of activity; Candidatus Pelagibacter ubique, Ruegeria pomeroyi [Reisch 2018]
- 4°C, enzyme in cell-free extract, in presence of EDTA, several weeks without significant loss of activity. Without addition of EDTA, the enzyme loses all activity over the course of several days; Candidatus Pelagibacter ubique, Ruegeria pomeroyi [Reisch 2018]

Crystal structure:
- purified recombinant DmdA alone or in complex with substrate 2-(dimethylsulfonio)propanoate or cofactor tetrahydrofolate, mother liquor consists of 325 mM NaCl, 30% PEG 2000, 25 mM HEPES, pH 6.8. method optimization, soaking in solution containing 2 mM DMSP or 2 mM tetrahydrofolate, X-ray diffraction structure determination and analysis at 2.1 A and 1.6 A resolution, respectively, modeling; Candidatus Pelagibacter ubique [Schuller 2012]
- structure of the apoenzyme DmdA to 2.1 A, as well as for co-crystals soaked with substrate dimethylsulfoniopropionate to 1.6 A or the cofactor tetrahydrofolate to 1.6 A. The overall fold is a triple domain structure similar to what has been observed for the glycine cleavage T protein or sarcosine oxidase. The tetrahydrofolate binding fold appears conserved; Candidatus Pelagibacter ubique [Schuller 2012]

Cloning:
- gene dmdA, expression in Escherichia coli; Candidatus Pelagibacter ubique [Schuller 2012]
- gene dmdA, functional recombinant expression in Escherichia coli; Candidatus Pelagibacter ubique, Ruegeria pomeroyi [Reisch 2018]
- gene dmdA, genetic cluster identification from 578 dmdA sequences from seawater plankton probes, DNA and amino acid sequence determination and analysis, phylogenetic analysis; Roseobacter sp., Candidatus Pelagibacter ubique, Candidatus Puniceispirillum marinum, unidentified marine bacterioplankton [Howard 2011]
- gene dmdA, genotyping and expression analysis; Ruegeria pomeroyi [Varaljay 2015]
- gene dmdA, genotyping and expression analysis in relation to the phytoplankton dynamics in Monterey Bay; Roseobacter sp. [Varaljay 2015]
- gene dmdA, genotyping in marine bacteria, overview; Roseobacter sp., Candidatus Pelagibacter ubique, Candidatus Puniceispirillum marinum [Cui 2015]
- gene dmdA, genotyping in samples collected from the surface seawater of Ardley Cove and Great Wall Cove in Antarctic Maxwell Bay, clone library construction and sequencing, determination of GenBank IDs KF153913-KF153928 and KF486968-KF487000 for dmdA genes from uncultured bacteria, phylogenetic tree, overview; Roseobacter sp., Sulfitobacter sp., Litoreibacter sp., Loktanella sp., Octadecabacter sp., Ruegeria sp. [Zeng 2019]
- synthesized and introduced in trans into Escherichia coli; Candidatus Pelagibacter ubique [Howard 2006]

Purification:
- anion-exchange, hydrophobic interaction, and hydroxyapatite chromatographies; Candidatus Pelagibacter ubique, Ruegeria pomeroyi [Reisch 2008]
- recombinant DmdA from Escherichia coli; Candidatus Pelagibacter ubique [Schuller 2012]
- recombinant protein; Candidatus Pelagibacter ubique, Ruegeria pomeroyi [Reisch 2008]

Names used:
- dimethylsufoniopropionate-dependent demethylase A; Candidatus Pelagibacter ubique [Schuller 2012]
- dimethylsulfoniopropionate demethylase; Candidatus Pelagibacter ubique [Reisch 2008]
- dimethylsulfoniopropionate methyltransferase; Ruegeria pomeroyi DSS-3, Candidatus Pelagibacter ubique [Howard 2006]
- dimethylsulfoniopropionate-dependent demethylase; Candidatus Pelagibacter ubique, Ruegeria pomeroyi [Reisch 2008]
- dimethylsulfoniumpropionate:tetrahydrofolate S-methyltransferase; Candidatus Pelagibacter ubique [Reisch 2008]
- DmdA; Candidatus Pelagibacter ubique, Ruegeria pomeroyi, Roseobacter sp., Rhodobacterales, Flavobacteriaceae, Candidatus Puniceispirillum marinum, Sphingomonadales, Rhodospirillales, unidentified marine bacterioplankton, Sulfitobacter sp., Litoreibacter sp., Loktanella sp., Octadecabacter sp., Ruegeria sp. [Reisch 2008, Howard 2011, Schuller 2012, Zeng 2019, Reisch 2018]
- DMSP demethylase; Ruegeria pomeroyi DSS-3, Candidatus Pelagibacter ubique, Roseobacter sp., Rhodobacterales, Flavobacteriaceae, Candidatus Puniceispirillum marinum, Sphingomonadales, Rhodospirillales, unidentified marine bacterioplankton, Sulfitobacter sp., Litoreibacter sp., Loktanella sp., Octadecabacter sp., Ruegeria sp., Ruegeria pomeroyi [Howard 2006, Howard 2011, Cui 2015, Zeng 2019, Reisch 2018]
- DMSP methyltransferase; Ruegeria pomeroyi DSS-3, Candidatus Pelagibacter ubique [Howard 2006]
- DMSP:THF demethylase; Ruegeria pomeroyi DSS-3, Candidatus Pelagibacter ubique [Howard 2006]

References:
[Reisch 2008] Reisch, C.R.; Moran, M.A.; Whitman, W.B. Dimethylsulfoniopropionate-dependent demethylase (DmdA) from Pelagibacter ubique and Silicibacter pomeroyi (2008), J. Bacteriol., 190, 8018-8024.
[Howard 2006] Howard, E.C.; Henriksen, J.R.; Buchan, A.; Reisch, C.R.; Bürgmann, H.; Welsh, R.; Ye, W.; González, J.M.; Mace, K.; Joye, S.B.; Kiene, R.P.; Whitman, W.B.; Moran, M.A. Bacterial taxa that limit sulfur flux from the ocean (2006), Science, 314, 649-652.
[Howard 2011] Howard, E.C.; Sun, S.; Reisch, C.R.; del Valle, D.A.; Buergmann, H.; Kiene, R.P.; Moran, M.A. Changes in dimethylsulfoniopropionate demethylase gene assemblages in response to an induced phytoplankton bloom (2011), Appl. Environ. Microbiol., 77, 524-531.
[Schuller 2012] Schuller, D.J.; Reisch, C.R.; Moran, M.A.; Whitman, W.B.; Lanzilotta, W.N. Structures of dimethylsulfoniopropionate-dependent demethylase from the marine organism Pelagabacter ubique (2012), Protein Sci., 21, 289-298.
[Jansen 1998] Jansen, M.; Hansen, T.A. Tetrahydrofolate serves as a methyl acceptor in the demethylation of dimethylsulfoniopropionate in cell extracts of sulfate-reducing bacteria (1998), Arch. Microbiol., 169, 84-87.
[Cui 2015] Cui, Y.; Suzuki, S.; Omori, Y.; Wong, S.K.; Ijichi, M.; Kaneko, R.; Kameyama, S.; Tanimoto, H.; Hamasaki, K. Abundance and distribution of dimethylsulfoniopropionate degradation genes and the corresponding bacterial community structure at dimethyl sulfide hot spots in the tropical and subtropical pacific ocean (2015), Appl. Environ. Microbiol., 81, 4184-4194.
[Varaljay 2015] Varaljay, V.A.; Robidart, J.; Preston, C.M.; Gifford, S.M.; Durham, B.P.; Burns, A.S.; Ryan, J.P.; Marin, R.; Kiene, R.P.; Zehr, J.P.; Scholin, C.A.; Moran, M.A. Single-taxon field measurements of bacterial gene regulation controlling DMSP fate (2015), ISME J., 9, 1677-1686.
[Zeng 2019] Zeng, Y.X.; Qiao, Z.Y. Diversity of dimethylsulfoniopropionate degradation genes reveals the significance of marine Roseobacter clade in sulfur metabolism in coastal areas of antarctic Maxwell Bay (2019), Curr. Microbiol., 76, 967-974 .
[Reisch 2018] Reisch, C.R. Assay and analysis of dimethylsulfoniopropionate demethylase (2018), Methods Enzymol., 605, 325-333 .